3,6,7,4'-tetramethylquercetagetin (cpd35724) in ModelSEED biochemistry

formula C19H17O8, charge -1, mass 374.346; SMILES COc1ccc(-c2oc3cc(OC)c(OC)c([O-])c3c(=O)c2OC)cc1O; InChIKey PJQLSMYMOKWUJG-UHFFFAOYSA-M

MetaCyc CPD-14856

Formed in:
- S-Adenosyl-L-methionine + Oxyayanin B <=> S-Adenosyl-homocysteine + H+ + 3,6,7,4'-tetramethylquercetagetin (rxn45340)
- S-Adenosyl-L-methionine + 3',4',5-Trihydroxy-3,6,7-trimethoxyflavone <=> S-Adenosyl-homocysteine + 2 H+ + 3,6,7,4'-tetramethylquercetagetin (rxn45475)
Consumed in:
- NADPH + O2 + H+ + 3,6,7,4'-tetramethylquercetagetin => H2O + NADP + 2'-hydroxy 3,6,7,4'-tetramethylquercetagetin (rxn42045)
- S-Adenosyl-L-methionine + 3,6,7,4'-tetramethylquercetagetin <=> S-Adenosyl-homocysteine + H+ + 3,6,7,3',4'-pentamethylquercetagetin (rxn44435)
- UDP-glucose + 3,6,7,4'-tetramethylquercetagetin => UDP + H+ + 3,6,7,4'-tetramethylquercetagetin 3'-O-beta-D-glucoside (rxn48440)